Relations of Homo sapiens MIR376C in Comparative Toxicogenomics Database, through Pathway Commons

MIR376C is affected by 2,3,7,8-tetrachlorodibenzodioxine [PMID 30096437]; bisphenol A [PMID 20417706]; cisplatin [PMID 21224400]; hydrogen peroxide [PMID 26339600]; progesterone [PMID 22950660]; sporidesmin A [PMID 28193462].